Signed pathway graph from NCI-PID. Organism: Homo sapiens.

alpha4/beta1 Integrin activates or gives rise to (+) JAK2; FAK
alpha4/beta7 Integrin activates or gives rise to (+) FAK
alpha4/beta7 Integrin promotes (+) positive regulation of cell-cell adhesion (process)
ARF6 activates or gives rise to (+) PAK1
CD44 promotes (+) positive regulation of cell-cell adhesion (process)
CRKL/CBL activates or gives rise to (+) PAK1
EPO/EPOR (dimer) activates or gives rise to (+) JAK2
PI3K activates or gives rise to (+) PAK1
RAC1/GDP activates or gives rise to (+) PAK1
alpha4/beta7 Integrin/MAdCAM1 is a complex of RHOA, MADCAM1, alpha4/beta7 Integrin
alpha4/beta7 Integrin/MAdCAM1 promotes (+) cell adhesion (process)
alpha4/beta1 Integrin/VCAM1 is a complex of VCAM1, alpha4/beta1 Integrin
alpha4/beta1 Integrin/VCAM1 activates or gives rise to (+) SRC
SRC activates or gives rise to (+) p130Cas
p130Cas/Crk/Dock1 is a complex of DOCK1, CRK, p130Cas
p130Cas/Crk/Dock1 activates or gives rise to (+) PAK1
alpha4/beta1 Integrin/Paxillin/GIT1 inhibits (-) PAK1
PAK1 promotes (+) lamellipodium assembly (process)

Genes (18): ARF6, BCAR1, CBL, CD44, CRK, CRKL, DOCK1, EPO, EPOR, GIT1, JAK2, MADCAM1, PAK1, PTK2, RAC1, RHOA, SRC, VCAM1

Pathway: Paxillin-independent events mediated by a4b1 and a4b7